Text mining of the figure suggests these Homo sapiens genes: SRC, PGF, KDR, NFATC1, KRAS, MAPK12, RHEB, RICTOR, PXN, NFATC2

Caption: Signaling pathway networks. (A) VEGF-miRNA-target genes network. (B) mTOR-miRNA-target genes network. The red/green square nodes represent upregulated/downregulated miRNAs in AR-positive vs. -negative breast cancer cell lines. The hollow circles represent predicted target genes. VEGF, vascular endothelial growth factor; miRNA, microRNA; mTOR, mammalian target of rapamycin; AR, androgen receptor.
Paper: Differential microRNA expression is associated with androgen receptor expression in breast cancer. Yaqin Shi, et al. Mol Med Rep. 2017 Jan;15(1):29-36. PMC5355696, F3
Pathway figure: Signaling pathway networks
